Musk (MGI:MGI:103581)
GO-CAM causal activity model. Organism: Mus musculus.

Annotated activities:
- Musk acts causally upstream of or within regulation of DNA-templated transcription [PMID 10320756]
- Musk acts causally upstream of or within receptor clustering (occurs in motor neuron; occurs in diaphragm) [PMID 11395002]
- Musk acts causally upstream of or within positive regulation of neuron apoptotic process (occurs in cranial ganglion) [PMID 11312299]
- Musk acts causally upstream of or within receptor clustering (occurs in cell of skeletal muscle) [PMID 12165471]
- Musk acts causally upstream of or within receptor clustering (occurs in cell of skeletal muscle; occurs in skeletal musculature) [PMID 16794080]
- Musk acts causally upstream of or within regulation of synaptic assembly at neuromuscular junction [PMID 8653786]
- Musk acts causally upstream of or within neuromuscular junction development [PMID 12165471]
- Musk has protein binding; input Colq [PMID 20053883]
- Musk has protein binding; input Rinl [PMID 21419809]
- Musk has protein binding; input Pak1 [PMID 12165471]
- Musk has protein binding; input Dvl1 [PMID 12165471]
- Musk has protein binding; input Musk [PMID 17452444]
- Musk has protein binding; input Rnf31 [PMID 14678832]
- Musk has transmembrane receptor protein tyrosine kinase activity [PMID 7624144]
Other statements:
- Musk (located in membrane) [PMID 20053883]
- Musk (located in neuromuscular junction (part of hindlimb; part of cell of skeletal muscle)) [PMID 17119023]
- Musk (located in neuromuscular junction) [PMID 20053883]
- Musk (located in plasma membrane) [PMID 14678832]
- Musk (located in plasma membrane) [PMID 7624144]
- Musk (located in synapse) [PMID 20053883]
- Musk (part of signaling receptor complex) [PMID 23382219]